Esam (MGI:MGI:1916774)
Organism: Mus musculus
Type: Gene Ontology causal activity model

Annotated activities:
- Esam acts causally upstream of or within homophilic cell-cell adhesion [direct assay: PMID 11847224]
- Esam acts causally upstream of or within cell-cell adhesion [direct assay: PMID 11279107]
- Esam acts causally upstream of or within calcium-independent cell-cell adhesion [author statement supported by traceable reference: PMID 11847224]
Other statements:
- Esam (located in adherens junction) [direct assay: PMID 11279107]
- Esam (located in bicellular tight junction) [direct assay: PMID 11847224]
- Esam (located in plasma membrane) [direct assay: PMID 11279107]